Organism: Clostridia-3
Source: RegPrecise 3
Regulator type: Transcription factor
Regulation mode: repressor
Genomes: Dorea formicigenerans ATCC 27755 (8 genes); Dorea longicatena DSM 13814 (12 genes); Clostridium scindens ATCC 35704 (12 genes); Ruminococcus gnavus ATCC 29149 (2 genes); Clostridium bolteae ATCC BAA-613 (11 genes); Ruminococcus lactaris ATCC 29176 (13 genes); Bacteroides pectinophilus ATCC 43243 (8 genes); Clostridium nexile DSM 1787 (10 genes); Eubacterium rectale ATCC 33656 (8 genes); Eubacterium eligens ATCC 27750 (8 genes); Roseburia intestinalis L1-82 (7 genes); Clostridiales bacterium 1_7_47_FAA (8 genes)
Most common sites: AATGATAATCAAAATCAAT, ATTGATAAATTTTCTCAAT, ATTGACAATGATTATCATT, AATGATTATCATTAACAAT, AATGATAATCAGTTTCAAA, GTTGACAAAAATTATCGAT

Regulated gene orthologs, most conserved first:
- feoB (Ferrous iron transport protein B): 11 of 12 genomes (DORFOR_00133, DORLON_00348, CLOSCI_00836, CLOBOL_00281, RUMLAC_01081, BACPEC_02637, CLONEX_01965, EUBREC_1583, EUBELI_00574, ROSINTL182_04347, Cbac1_010100004967)
- fur (Transcriptional regulator for iron transport and metabolism, Fur family): 10 of 12 genomes (DORFOR_00130, CLOSCI_00922, CLOBOL_05589, RUMLAC_01085, BACPEC_02639, CLONEX_01963, EUBREC_1585, EUBELI_00576, ROSINTL182_04345, Cbac1_010100004962)
- BACPEC_02635 (hypothetical protein): 9 of 12 genomes (DORFOR_00131, DORLON_00346, CLOSCI_00838, RUMLAC_01079, BACPEC_02635, CLONEX_01967, EUBREC_1581, EUBELI_00572, ROSINTL182_04350)
- feoA (Ferrous iron transport protein A): 9 of 12 genomes (DORFOR_00132, DORLON_00347, CLOSCI_00837, RUMLAC_01080, BACPEC_02636, CLONEX_01966, EUBREC_1582, EUBELI_00573, ROSINTL182_04349)
- BACPEC_03058 (hypothetical protein): 9 of 12 genomes (DORLON_00353, CLOSCI_00921, CLOBOL_00280, RUMLAC_01086, BACPEC_03058, CLONEX_01962, EUBREC_1233, EUBELI_00577, Cbac1_010100004952)
- COG2217 (Cation transporting ATPase): 9 of 12 genomes (DORLON_00354, CLOSCI_00920, CLOBOL_00279, RUMLAC_01087, BACPEC_03059, CLONEX_01961, EUBREC_1234, EUBELI_00578, Cbac1_010100004947)
- PF12672 (Protein of unknown function (DUF3793)): 8 of 12 genomes (DORFOR_00837, DORLON_00357, CLOSCI_01154, RUMGNA_03290, CLOBOL_03816, RUMLAC_00863, CLONEX_01942, Cbac1_010100027059)
- PF00258 (Flavodoxins): 7 of 12 genomes (DORFOR_00836, DORLON_00358, RUMGNA_03289, CLOBOL_03815, RUMLAC_00864, CLONEX_01941, Cbac1_010100027064)
- PF10087 (Uncharacterized protein conserved in bacteria (DUF2325)): 7 of 12 genomes (DORFOR_00835, DORLON_00403, CLOSCI_01155, CLOBOL_05489, RUMLAC_01088, CLONEX_01940, Cbac1_010100005502)
- feoB2 (Ferrous iron transport protein B): 6 of 12 genomes (DORLON_02935, RUMLAC_01521, BACPEC_00869, EUBREC_1371, EUBELI_20391, ROSINTL182_01843)
- BACPEC_02991 (hypothetical protein): 4 of 12 genomes (DORLON_00351, CLOBOL_05588, RUMLAC_01084, Cbac1_010100004957)

Regulog: Fur - Clostridia-3
Biological process: Iron homeostasis
Effector: Iron ion, (Fe2+)
Regulator family: FUR
